S-(Hydroxyphenylacetothiohydroximoyl)-L-cysteine (cpd17428) in ModelSEED biochemistry

formula C11H14N2O4S, charge 0; SMILES [NH3+][C@@H](CS/C(Cc1ccc(O)cc1)=N\O)C(=O)[O-]; InChIKey ACNQSIOMZUBKCK-FWSONLODSA-N

Synonyms: (Z)-1-(L-cystein-S-yl)-N-hydroxy-2-(4-hydroxyphenyl)ethan-1-imine; (E)-1-(L-cystein-S-yl)-N-hydroxy-2-(4-hydroxyphenyl)ethan-1-imine

KEGG C17238; MetaCyc CPD-21179

Formed in:
- NADPH + O2 + H+ + L-Cysteine + (Z)-4-Hydroxyphenylacetaldehyde-oxime => 2 H2O + NADP + S-(Hydroxyphenylacetothiohydroximoyl)-L-cysteine (rxn14331, EC 1.14.-.-)
- NADPH + O2 + H+ + L-Cysteine + (E)-4-Hydroxyphenylacetaldehyde-oxime => 2 H2O + NADP + S-(Hydroxyphenylacetothiohydroximoyl)-L-cysteine (rxn40415)
- H2O + (E)-1-(L-cysteinylglycin-S-yl)-N-hydroxy-2-(4-hydroxyphenyl)ethan-1-imine <=> Glycine + S-(Hydroxyphenylacetothiohydroximoyl)-L-cysteine (rxn43418)
Consumed in:
- H2O + S-(Hydroxyphenylacetothiohydroximoyl)-L-cysteine => NH3 + Pyruvate + H+ + p-Hydroxyphenylacetothiohydroximate (rxn14130, EC 4.4.1.-)